a 6-methoxy-3-methyl-2-all-trans-polyprenyl-1,4-benzoquinol (cpd43331) in ModelSEED biochemistry

Formed in:
- S-Adenosyl-L-methionine + a 2-methoxy-6-all-trans-polyprenyl-1,4-benzoquinol <=> S-Adenosyl-homocysteine + H+ + a 6-methoxy-3-methyl-2-all-trans-polyprenyl-1,4-benzoquinol (rxn49821)
Consumed in:
- O2 + Donor-H2 + a 6-methoxy-3-methyl-2-all-trans-polyprenyl-1,4-benzoquinol <=> H2O + Sulfur-Acceptors + a 3-demethylubiquinol (rxn53040)